Reaction: Proline-histidine-glutamine tripeptide (MNXM1094047) + H2O (WATER) = L-histidine (MNXM1107769) + L-proline (MNXM114) + L-glutamate (MNXM741173)
Not balanced or not checked.
Compounds:
- Proline-histidine-glutamine tripeptide (MNXM1094047; biggM:prohisglu)
- H2O (WATER; mnx:WATER), H2O, charge 0, SMILES [H]O[H]
- L-histidine (MNXM1107769; chebi:57595), C6H9N3O2, charge 0, SMILES [NH3+][C@@H](CC1=CNC=N1)C(=O)[O-]
- L-proline (MNXM114; chebi:60039), C5H9NO2, charge 0, SMILES O=C([O-])[C@@H]1CCC[NH2+]1
- L-glutamate (MNXM741173; chebi:29985), C5H8NO4, charge -1, SMILES [NH3+][C@@H](CCC(=O)[O-])C(=O)[O-]

The same reaction in each source database:
- BiGG: L-Glutamate + L-Histidine + L-Proline = H2O H2O + Proline-histidine-glutamine tripeptide

Names: Aminopeptidase

Source identifiers: BiGG AMPEP15
MetaNetX MNXR154648
